Relations of Homo sapiens SHISA4 in Comparative Toxicogenomics Database, through Pathway Commons
Gene-to-gene relations here were derived automatically, often by joining two papers through a shared chemical. They need not mean that one gene acts on the other.

SHISA4 has its expression controlled by PPARA [PMID 19710929]; TP53 [PMID 19946333].
SHISA4 is affected by 2,3,7,8-tetrachlorodibenzodioxine [PMID 21570461, 22298810, 22574217, 27913140, 33387578]; Aflatoxin B2 alpha [PMID 30157460]; Lactic Acid [PMID 30851411]; aflatoxin B1 [PMID 30157460]; atrazine [PMID 22378314]; benzo[a]pyrene [PMID 27901495]; calcitriol [PMID 21592394]; decabromodiphenyl ether [PMID 24834073]; doxorubicin [PMID 29803840]; lead(0) [PMID 28903495]; niclosamide [PMID 36318118]; pirinixic acid [PMID 19710929]; sunitinib [PMID 31533062]; testosterone [PMID 21592394].